MNXR193632: reaction in the MetaNetX namespace

Reaction: alpha-D-Man-(1->2)-alpha-D-Man-(1->2)-beta-D-Man-(1->3)-GlcNAc-PP-undecaprenol (MNXM1132503) + beta-D-Glc-PP-Und (MNXM818882) = alpha-D-Man-(1->2)-[alpha-D-Glc-(1->4)]-alpha-D-Man-(1->2)-beta-D-Man-(1->3)-alpha-D-GlcNAc-PP-undecaprenol (MNXM1132697) + di-trans,octa-cis-undecaprenyl phosphate (MNXM1372532) + H(+) (MNXM1)
Mass and charge balanced.
Compounds:
- alpha-D-Man-(1->2)-alpha-D-Man-(1->2)-beta-D-Man-(1->3)-GlcNAc-PP-undecaprenol (MNXM1132503; metacycM:CPD-23760), C81H133NO27P2, charge -2, SMILES CC(=O)N[C@H]1[C@@H](OP(=O)([O-])OP(=O)([O-])OC/C=C(/C)CC/C=C(/C)CC/C=C(/C)CC/C=C(/C)CC/C=C(/C)CC/C=C(/C)CC/C=C(/C)CC/C=C(/C)CC/C=C(\C)CC/C=C(\C)CCC=C(C)C)O[C@H](CO)[C@@H](O)[C@@H]1O[C@@H]1O[C@H](CO)[C@@H](O)[C@H](O)[C@@H]1O[C@H]1O[C@H](CO)[C@@H](O)[C@H](O)[C@@H]1O[C@H]1O[C@H](CO)[C@@H](O)[C@H](O)[C@@H]1O
- beta-D-Glc-PP-Und (MNXM818882; metacycM:CPD-20966), C61H100O9P, charge -1, SMILES CC(C)=CCC/C(C)=C/CC/C(C)=C/CC/C(C)=C\CC/C(C)=C\CC/C(C)=C\CC/C(C)=C\CC/C(C)=C\CC/C(C)=C\CC/C(C)=C\CC/C(C)=C\COP(=O)([O-])O[C@@H]1O[C@H](CO)[C@@H](O)[C@H](O)[C@H]1O
- alpha-D-Man-(1->2)-[alpha-D-Glc-(1->4)]-alpha-D-Man-(1->2)-beta-D-Man-(1->3)-alpha-D-GlcNAc-PP-undecaprenol (MNXM1132697; metacycM:CPD-24043), C87H143NO32P2, charge -2, SMILES CC(=O)N[C@H]1[C@@H](OP(=O)([O-])OP(=O)([O-])OC/C=C(/C)CC/C=C(/C)CC/C=C(/C)CC/C=C(/C)CC/C=C(/C)CC/C=C(/C)CC/C=C(/C)CC/C=C(/C)CC/C=C(\C)CC/C=C(\C)CCC=C(C)C)O[C@H](CO)[C@@H](O)[C@@H]1O[C@@H]1O[C@H](CO)[C@@H](O)[C@H](O)[C@@H]1O[C@H]1O[C@H](CO)[C@@H](O[C@H]2O[C@H](CO)[C@@H](O)[C@H](O)[C@H]2O)[C@H](O)[C@@H]1O[C@H]1O[C@H](CO)[C@@H](O)[C@H](O)[C@@H]1O
- di-trans,octa-cis-undecaprenyl phosphate (MNXM1372532; chebi:60392), C55H89O4P, charge -2, SMILES CC(C)=CCC/C(C)=C/CC/C(C)=C/CC/C(C)=C\CC/C(C)=C\CC/C(C)=C\CC/C(C)=C\CC/C(C)=C\CC/C(C)=C\CC/C(C)=C\CC/C(C)=C\COP(=O)([O-])[O-]
- H(+) (MNXM1; mnx:PROTON), H, charge 1, SMILES [H+]
EC numbers: 2.4.1

The same reaction in each source database:
- MetaCyc RXN-22068: beta-D-Glc-PP-Und + alpha-D-Man-(1->2)-alpha-D-Man-(1->2)-beta-D-Man-(1->3)-GlcNAc-PP-undecaprenol => alpha-D-Man-(1->2)-[alpha-D-Glc-(1->4)]-alpha-D-Man-(1->2)-beta-D-Man-(1->3)-alpha-D-GlcNAc-PP-undecaprenol + di-trans,octa-cis-undecaprenyl phosphate + H+
